rifamycin SV ortho-naphthoquinone carboxamide (cpd38271) in ModelSEED biochemistry

formula C37H46NO13, charge -1; SMILES CO[C@@H](/C=C/O[C@@]1(C)Oc2c(C)c(O)c3c(c2C1=O)C(=O)[CH-]C(=O)C3=O)[C@@H](C)[C@@H](OC(C)=O)[C@H](C)[C@H](O)[C@H](C)[C@@H](O)[C@@H](C)/C=C/C=C(/C)C(N)=O; InChIKey YURNHUJMNXLOCS-ODRIEIDWSA-N

Synonyms: rifamycin SV para-naphthoquinone carboxamide

ChEBI 142727, 142728

Formed in:
- rifamycin SV hemiaminal <=> H+ + rifamycin SV ortho-naphthoquinone carboxamide (rxn54517)
- NADPH + O2 + H+ + Rifamycin => H2O + NADP + rifamycin SV ortho-naphthoquinone carboxamide (rxn54524)
- NADH + O2 + H+ + Rifamycin => H2O + NAD + rifamycin SV ortho-naphthoquinone carboxamide (rxn54527)